Reaction catalysed:
- 2-oxoadipate + O2 = (R)-2-hydroxyglutarate + CO2
Rhea reactions: 2-oxoadipate + O2 = (R)-2-hydroxyglutarate + CO2 (RHEA:71787)
Cofactors recorded on its proteins: Fe(2+) (8)
Pathways recorded on its proteins:
- Amino-acid degradation (3)

Swiss-Prot proteins (8 in 8 organisms):
- Arabidopsis thaliana (Mouse-ear cress): At1g07040 (Q9LMJ7)
- Escherichia coli (strain K12): ydcJ (P76097)
- Mycobacterium bovis (strain ATCC BAA-935 / AF2122/97): BQ2027_MB3320 (P65066)
- Mycobacterium tuberculosis (strain ATCC 25618 / H37Rv): Rv3292 (P9WL01)
- Mycobacterium tuberculosis (strain CDC 1551 / Oshkosh): MT3391 (P9WL00)
- Oryza sativa subsp. japonica (Rice): FLO7 (Q337M4)
- Pseudomonas putida (strain ATCC 47054 / DSM 6125 / CFBP 8728 / NCIMB 11950 / KT2440): hglS (Q88CC1)
- Shigella flexneri: ydcJ (A0A0H2UZX2)

This is EC 1.13.11.93, 2-oxoadipate dioxygenase/decarboxylase.
Class: Oxidoreductases (EC 1.-.-.-) > Acting on single donors with incorporation of molecular oxygen (oxygenases). The oxygen incorporated need not be derived from O2 (EC 1.13.-.-) > With incorporation of two atoms of oxygen (EC 1.13.11.-)
Comments:
- The enzyme, characterized from the bacterium Pseudomonas putida, is involved in an L-lysine catabolic pathway.
- Contains Fe(II).
